Reaction: 5-Fluoro-alpha-D-glucosyl fluoride <-> F- + 5-Fluoro-1,5-anhydro-D-fructose (SABIO-RK)
MetaNetX Reaction: MNXR133545

Gracilariopsis sp.: exo-(1->4)-alpha-D-glucan lyase (EC 4.2.2.13). Source: Detailed dissection of a new mechanism for glycoside cleavage: alpha-1,4-glucan lyase (PMID 14596624).
  5-Fluoro-alpha-D-glucosyl fluoride => F- + 5-Fluoro-1,5-anhydro-D-fructose; rate law Michaelis-Menten; pH 6, 30 °C; Km(5-Fluoro-alpha-D-glucosyl fluoride) 0.0107 M, kcat 0.131 s^-1, kcat/Km(5-Fluoro-alpha-D-glucosyl fluoride) 12.2 M^-1 s^-1